Organism: Homo sapiens
Source: CancerGeneCensus, chr band

Members (3):
1. EWSR1, NF2, PATZ1

Category: 22q12.2